Reactions and enzymes of one metabolic pathway
1. dimethylarsinous acid + dioxygen = cacodylate + H+
   enzyme: methylarsonite methyltransferase (EC 2.1.1.138)
   note: natural substrates
   ids: MetaCyc 2.1.1.138-RXN
2. methylarsonous acid + dioxygen = methylarsonate + H+
   enzyme: no enzyme assigned
   note: natural substrates
   ids: MetaCyc RXN-22337
3. S-adenosyl-L-methionine + arsenite-[arsenite methyltransferase] + reduced thioredoxin = S-adenosyl-L-homocysteine + methylarsenite-[arsenite methyltransferase] + oxidized thioredoxin + H+
   enzyme: no enzyme assigned
   note: natural substrates, generic, protein
   ids: MetaCyc RXN-22333
4. S-adenosyl-L-methionine + methylarsenite-[arsenite methyltransferase] + reduced thioredoxin = S-adenosyl-L-homocysteine + dimethylarsenite-[arsenite methyltransferase] + oxidized thioredoxin + H+
   enzyme: no enzyme assigned
   note: natural substrates, generic, protein
   ids: MetaCyc RXN-22334
5. S-adenosyl-L-methionine + dimethylarsenite-[arsenite methyltransferase] + reduced thioredoxin = S-adenosyl-L-homocysteine + trimethylarsane + [arsenite methyltransferase] + oxidized thioredoxin + H+
   enzyme: no enzyme assigned
   note: natural substrates, generic, protein
   ids: MetaCyc RXN-22336
6. S-adenosyl-L-methionine + monomethylarsino-diglutathione + H2O + reduced thioredoxin = dimethylarsinous acid + S-adenosyl-L-homocysteine + glutathione + oxidized thioredoxin + H+
   enzyme:  (EC 2.1.1)
   note: natural substrates, generic
   ids: MetaCyc RXN-22403
7. purine ribonucleoside + arsenate = purine base + ribose-1-arsenate
   enzyme: purine-nucleoside phosphorylase (EC 2.4.2.1) [Homo sapiens LACC1, PNP; Mus musculus Lacc1, Pnp; Saccharomyces cerevisiae S288C PNP1; Escherichia coli K-12 deoD, pgeF, ppnP, xapA; Bacillus subtilis subsp. subtilis str. 168 deoD, pgeF, punA]
   note: natural substrates, nucleotide, protein
   ids: MetaCyc RXN-7001
8. ribose-1-arsenate + dihydrolipoate + H+ = D-ribofuranose + arsenous acid + (R)-lipoate
   enzyme: no enzyme assigned
   note: natural substrates
   ids: MetaCyc RXN-7002
9. methylarsonate + 2 glutathione = methylarsonite + glutathione disulfide + H2O
   enzyme: methylarsonate reductase (EC 1.20.4.2) [Homo sapiens GSTO1, GSTO2; Mus musculus Gsto1, Gsto2]
   note: natural substrates
   ids: KEGG R05748; MetaCyc 1.20.4.2-RXN; BRENDA BR29383
10. methylarsenite-[arsenite methyltransferase] + H2O = methylarsonous acid + [arsenite methyltransferase]
   enzyme: no enzyme assigned
   note: natural substrates, protein
   ids: MetaCyc RXN-22329
11. dimethylarsenite-[arsenite methyltransferase] + H2O = dimethylarsinous acid + [arsenite methyltransferase]
   enzyme: no enzyme assigned
   note: natural substrates, protein
   ids: MetaCyc RXN-22335
12. arsenic triglutathione + [arsenite methyltransferase] = arsenite-[arsenite methyltransferase] + glutathione
   enzyme: no enzyme assigned
   note: natural substrates, protein
   ids: MetaCyc RXN-22332
13. dimethylarsinous acid + glutathione = dimethylarsino-glutathione + H2O
   enzyme: no enzyme assigned
   note: natural substrates
   ids: MetaCyc RXN-22324
14. arsenous acid + glutathione = arsenic triglutathione + H2O
   enzyme: no enzyme assigned
   note: |FRAME: GLUTATHIONE Glutathione| (GSH) is the major thiol in mammalian cells, present at millimolar concentrations. It reacts readily with As(III) to form the triglutathione complex inside cells |CITS: [7841340]|. Some microorganisms use thiols other than GSH as their major intracellular reductant and may form different As—thiol conjugates |CITS: [25325836]|.  The |FRAME: CPD-22658| complex is unstable in vitro, and dithiols (such as cysteine groups of |FRAME: EC-2.1.1.137|) can readily abstract As(III) from it |CITS: [25325836]|.; natural substrates
   ids: MetaCyc RXN-21019
15. methylarsonous acid + glutathione = monomethylarsino-diglutathione + H2O
   enzyme: no enzyme assigned
   note: |FRAME: GLUTATHIONE Glutathione| (GSH) is the major thiol in mammalian cells, present at millimolar concentrations. It reacts readily with As(III) to form the triglutathione complex inside cells |CITS: [7841340]|. Some microorganisms use thiols other than GSH as their major intracellular reductant and may form different As—thiol conjugates |CITS: [25325836]|.  The |FRAME: CPD-22658| complex is unstable in vitro, and dithiols (such as cysteine groups of |FRAME: EC-2.1.1.137|) can readily abstract As(III) from it |CITS: [25325836]|.; natural substrates
   ids: MetaCyc RXN-22323
16. arsenous acid = arsenous acid
   enzyme: no enzyme assigned
   note: natural substrates
   ids: MetaCyc TRANS-RXN0-551
17. arsenate + Na+ = arsenate + Na+
   enzyme: no enzyme assigned
   note: natural substrates
   ids: MetaCyc RXN-22325
Gene names in square brackets are Swiss-Prot proteins with that EC number.

Pathway: arsenic detoxification (mammals) (MetaCyc pathway; reactions matched in BKMS-react)